EC 1.13.11.20: cysteine dioxygenase (BRENDA) (part 2 of 5)
Reaction: L-cysteine + O2 = 3-sulfinoalanine

Cofactors:
- NAD+ does not appear to be a cofactor, the role of NAD+ in the stimulation of the enzyme is unclear; Rattus norvegicus [Bagley 1995b]
- NADPH or NADH do not act as cosubstrates, most of added NADPH disappears from the incubation mixture during the first 10 min, while cysteinesulfinic acid remains linear for up to 30 min, the role of NADHP or NADH may be one of stabilization, as allosteric activators or other type of activating agents; Rattus norvegicus [Lombardini 1969]
- enzyme uses an amino acid cofactor in the active site consisting of two cross-linked residues, cysteine 93 and tyrosine 157. Formation of the Cys-Tyr cofactor requires a transition metal cofactor Fe2+ and O2. Biogenesis of the cofactor is also strictly dependent upon the presence of substrate. In the absence of the Cys-Tyr cofactor, the enzyme possesses appreciable catalytic activity. At physiologically relevant cysteine concentrations, cofactor formation increases catalytic efficiency 10-fold; Rattus norvegicus [Dominy 2008]
- no requirement of NAD, NADP, NADH or NADPH for the enzymic activity of protein-B. The enzymic activity of protein-B alone is extremely low, protein-A alone does not exhibit catalytic activity, however a significant activity is observed in the presence of both fractions, requirement of protein-A for the catalytic activity of protein-B; Rattus norvegicus [Sakakibara 1973]
- protein-A added to the assay mixture; Rattus norvegicus [Yamaguchi 1978]
- unidentified heat-stable cofactor; Rattus norvegicus [Lombardini 1969]
- Cys-Tyr cofactor; Rattus norvegicus [Davies 2014]
- Cys-Tyr cofactor (a unique post-translational modification of human CDO consisting of a cross-link between cysteine 93 and tyrosine 157 (Cys-Tyr), which increases catalytic efficiency in a substrate-dependent manner. Production of a Cys-Tyr cofactor-saturated enzyme and analysis of the Cys-Tyr cofactor on kinetic properties, overview. The Cys-Tyr cofactor strongly contributes to efficient iron coordination in the active center of CDO); Homo sapiens [Arjune 2015]
- FAD (1 mol of enzyme contains about 0.1 mol of flavin); Histoplasma capsulatum [Kumar 1983]
- NAD+ (enzyme uses NAD+/NADH as pharmacological chaperone); Homo sapiens [Steventon 2018]
- NADH (enzyme uses NAD+/NADH as pharmacological chaperone. Presence of 0.1 mM NADH increase activity 1.3fold); Homo sapiens [Steventon 2018]

Metals and ions:
- CdoA contains no Fe3+; Cupriavidus necator [Wenning 2015]
- Co2+ fails to restore significant activity to purified proteins; Streptomyces coelicolor, Bacillus cereus [Dominy 2006]
- Mn2+ fails to restore significant activity to purified proteins; Streptomyces coelicolor, Bacillus cereus [Dominy 2006]
- Ni2+ fails to restore significant activity to purified proteins; Streptomyces coelicolor, Bacillus cereus [Dominy 2006]
- YubC: Co2+ fails to restore significant activity to purified proteins; Bacillus subtilis [Dominy 2006]
- YubC: Mn2+ fails to restore significant activity to purified proteins; Bacillus subtilis [Dominy 2006]
- YubC: Ni2+ fails to restore significant activity to purified proteins; Bacillus subtilis [Dominy 2006]
- YubC: Zn2+ fails to restore significant activity to purified proteins; Bacillus subtilis [Dominy 2006]
- Zn2+ fails to restore significant activity to purified proteins; Streptomyces coelicolor, Bacillus cereus [Dominy 2006]
- concentration of FeIII-CDO is highly variable and often does not exceed 5% relative to the catalytically active ferrous enzyme, ferric enzyme is catalytically inactive; Mus musculus [Crawford 2011]
- metal ions are inhibitory above 0.2 mM; Cupriavidus necator [Wenning 2015]
- Cu2+ (activates); Cupriavidus necator [Wenning 2015]
- Fe (Fe2+ required for fully activity); Rattus norvegicus [Lombardini 1969]
- Fe (Fe2+ required, 0.8-0.9 gatom of iron per 22500 g of purified protein); Rattus norvegicus [Yamaguchi 1987, Yamaguchi 1978]
- Fe (contains 1 atom of Fe per mol of enzyme); Rattus norvegicus [Yamaguchi 1978]
- Fe (prosthetic group); Rattus norvegicus [Sakakibara 1976]
- Fe (stimulation, restores activity after inhibition with EDTA); Histoplasma capsulatum [Kumar 1983]
- Fe2+ (0.38 mol Fe(II) per mol CdoB, activates); Cupriavidus necator [Wenning 2015]
- Fe2+ (0.42 mol Fe(II) per mol CdoB, activates); Cupriavidus necator [Wenning 2015]
- Fe2+ (CDO is a mononuclear non-heme Fe2+-dependent dioxygenase); Mus musculus [Gardner 2010]
- Fe2+ (CDO is a non-heme mono-iron enzyme containing 44% ferrous iron); Rattus norvegicus [Siakkou 2010]
- Fe2+ (YubC: Upon purification the protein is catalytically inactive, activity can be restored upon the addition of exogenous ferrous iron, with maximal activation at a ferrous iron concentration of 0.3 mM); Bacillus subtilis [Dominy 2006]
- Fe2+ (a a mononuclear nonheme iron(II)-dependent enzyme. It possesses both an unusual 3-His facial ligation sphere to the iron center and a rare Cys-Tyr crosslink near the active site); Mus musculus [Blaesi 2013]
- Fe2+ (a catalytic a non-heme iron is coordinated by three conserved residues His75, His77, and His125); Bacillus subtilis [Driggers 2015]
- Fe2+ (a non-heme iron enzyme); Rattus norvegicus [Driggers 2016]
- Fe2+ (active site bound, reconstitution of the purified enzyme); Rattus norvegicus [Davies 2014]
- Fe2+ (additon of 0.2 or 0.3 mM Fe2+ yields near-optimal activity. Activity of fully purified enzyme in the absence of added Fe2+ is below 1% of that measured in the presence of 0.3 mM ferrous sulfate.); Rattus norvegicus [Simmons 2006b]
- Fe2+ (catalytically active ferrous enzyme, structure, overview); Mus musculus [Crawford 2011]
- Fe2+ (higher kcat and lower Km value, when the enzyme is expressed in medium containing extra iron and purified in buffers lacking EDTA.); Mus musculus [McCoy 2006]
- Fe2+ (mammalian cysteine dioxygenase is a non-heme iron protein, in its ferrous form [Fe(II)-CDO] it catalyzes the conversion of cysteine to cysteine sulfinic acid by incorporating both oxygen atoms of molecular oxygen to form the product. A Fe(III)-superoxo rather than a Fe(IV)-oxo intermediate facilitates substrate oxidation); Homo sapiens [Driggers 2013]
- Fe2+ (metalloenzyme); Rattus norvegicus [Stipanuk 2004a, Cresenzi 2003]
- Fe2+ (non-heme iron enzyme. The enzyme contains an iron active site with an unusual 3-His ligation to the protein, which contrasts with the structural features of common nonheme iron dioxygenases); Homo sapiens [Sallmann 2015]
- Fe2+ (nonheme iron enzyme); Rattus norvegicus [Faponle 2017]
- Fe2+ (purified human cystein dioxygenase yields a iron incorporation of about 68%); Homo sapiens [Ye 2007]
- Fe2+ (required); Homo sapiens [Arjune 2015]
- Fe2+ (required for activity, an iron-oxygen intermediate is formed during the catalytic cycle of cysteine dioxygenase, Moessbauer spectroscopy analysis resuting in three different species: CDO:FeII, CDO:FeII:cysteine site I, and CDO:FeII:cysteine site II, dissociation constants, absorptions spectra, and structure analysis, detailed overview); Rattus norvegicus [Tchesnokov 2016]
- Fe2+ (required for catalysis, in the Cys-bound complexes, the change of the oxidation state for the Fe center is II to III to II. Binding involves coordination with His86, His88, and His140); Rattus norvegicus [Che 2013]
- Fe2+ (required, active site bound); Rattus norvegicus [Siakkou 2011]
- Fe2+ (required, enzyme-bound. The iron ion is coordinated by H86, H88, H140 and a water molecule, and can further accept a coordinating L-cysteine molecule); Rattus norvegicus [Pietra 2017]
- Fe2+ (strongly bound high-spin iron(II) coordinates cysteine and homocysteine in cysteine dioxygenase, overview. CDO tightly binds iron(II) at a 3His active site. Although the cross-link between C93 and Y157 is close to the active site, it does not appear to affect iron binding. Stopped-flow measurements and Mössbauer spectral analysis, overview); Rattus norvegicus [Tchesnokov 2012]
- Fe2+ (unsaturated distored tetragonal bipyramidal ferrous center with a vacant coordination site); Homo sapiens [Ye 2007]
- Fe2+ (upon purification the protein is catalytically inactive, activity can be restored upon the addition of exogenous ferrous iron, with maximal activation at a ferrous iron concentration of 0.3 mM); Streptomyces coelicolor, Bacillus cereus [Dominy 2006]
- Fe3+ (0.048 mol Fe(III) per mol enzyme); Cupriavidus necator [Wenning 2015]
- Iron (about 0.3 mol per mol of protein); Arabidopsis thaliana [White 2017]
- Iron (active site iron is coordinated by 3 histidines and 3 water molecules); Pseudomonas aeruginosa [Tchesnokov 2015]
- Iron (iron content is 0.8 mol of iron per mol of MDO. Addition of NO to 3-mercaptopropanoate-bound enzyme quantitatively yields an iron-nitrosyl species with EPR features consistent with a mononuclear (FeNO)7 site); Azotobacter vinelandii [Pierce 2015]
- Iron (iron content of 0.38 mol Fe(II) per mol of enzyme); Cupriavidus necator [Wenning 2015]
- Iron (loosely bound to protein, only 10% of purified protein contains iron); Rattus norvegicus [Chai 2005]
- Iron (non-heme iron); Mus musculus [Pierce 2007]
- Iron (required, maximum activity at 0.5 mM Fe2+); Homo sapiens [Steventon 2018]
- Mg (purified human cystein dioxygenase yields trace amounts of magnesium about 0.41%); Homo sapiens [Ye 2007]
- Mn (purified human cystein dioxygenase yields trace amounts of manganese about 0.25%); Homo sapiens [Ye 2007]
- Ni2+ (activates); Cupriavidus necator [Wenning 2015]
- Ni2+ the optimized structure of the dioxygen-bound active site features an S=2 quintet ground state, with a Ni(III)-superoxo species; Rattus norvegicus [Attia 2018]
- Zn2+ (activates); Cupriavidus necator [Wenning 2015]
- Zn2+ (purified human cystein dioxygenase yields a zinc incorporation of about 18.1%); Homo sapiens [Ye 2007]

Activators (+):
- covalent post-translational modification between the residues C93 and Y157, in close proximity to the active site, enhances the enzyme's activity. The presence of ferrous iron and oxygen is a prerequisite for C93-Y157 crosslink formation. Both the enzymatic rate of cysteine oxidation and the amount of cross-linking between C93 and Y157 increased significantly upon exposure of CDO to air/oxygen and substrate cysteine in the presence of iron in a hitherto unreported two-phase process. The non-crosslinked form has negligible enzymatic activity; Rattus norvegicus [Siakkou 2011]
- cysteine mediates the up-regulation of enzyme in cultured hepatocytes; Rattus norvegicus [Cresenzi 2003]
- effect of dietary protein or cystine on CDO expression and enzyme activity in rat liver and adipose tissue; Rattus norvegicus [Ueki 2009]
- the enzyme activity is in part modulated by the formation of a Cys93-Tyr157 crosslink that increases its catalytic efficiency over 10fold, mechanism, overview. The crosslink enhances activity by positioning the Tyr157 hydroxyl to enable proper Cys binding, proper oxygen binding, and optimal chemistry; Rattus norvegicus [Driggers 2016]
- with pure cysteine dioxygenase no effect of addition of NAD+ to the cysteine diosygenase is found.; Rattus norvegicus [Simmons 2006b]
- 2,2'-dipyridyl (slight activation at 0.01 mM); Rattus norvegicus [Sakakibara 1976]
- 8-hydroxyquinoline (slight activation at 0.01 mM); Rattus norvegicus [Sakakibara 1976]
- Carboxyethyl-L-cysteine (at 10 mM, activation); Rattus norvegicus [Yamaguchi 1987]
- carboxymethyl-L-cysteine (at 10 mM, activation); Rattus norvegicus [Yamaguchi 1987]
- cysteamine; Rattus norvegicus [Yamaguchi 1978]
- cysteamine (at 100 mM, activation); Rattus norvegicus [Yamaguchi 1987]
- cysteamine (at a reaction time of 45 min, CDO activity increases almost 20times in the presence of 5.8 mM cysteamine); Rattus norvegicus [Chai 2006]
- cysteine (protein expression of recombinant wild-type enzyme in HepG2/C3A cells increases by 160% when extracellular cysteine levels are increased from 0 to 1 mM cysteine); Rattus norvegicus [Dominy 2007]
- D-cysteine (at 10 mM, activation); Rattus norvegicus [Yamaguchi 1987]
- diethyldithiocarbamate (without protein-A: 30% activation at 0.1 mM); Rattus norvegicus [Yamaguchi 1978]
- DL-homocysteine; Rattus norvegicus [Yamaguchi 1978]
- DL-homocysteine (at 100 mM, slight activation); Rattus norvegicus [Yamaguchi 1987]
- DL-homocysteine (increases activity); Rattus norvegicus [Kwon 2001]
- ethylxanthate (0.002 mM, 110% of initial activity, 0.004 mM, 89% of initial activity); Cupriavidus necator [Wenning 2015]
- Fe2+ (stimulates); Rattus norvegicus [Bagley 1995b]
- hydrocortisone (induces); Rattus norvegicus [Yamaguchi 1987]
- hydroxylamine (activates, restores the inhibition by Fe2+); Rattus norvegicus [Sakakibara 1973]
- L-cysteine (activates the purified enzyme under anaerobic conditions); Rattus norvegicus [Sakakibara 1976, Yamaguchi 1978]
- L-cysteine (acts as an initial signal for regulation of the enzyme, upregulates enzyme activity); Rattus norvegicus [Kwon 2001]
- L-cysteine (induces the enzyme); Rattus norvegicus [Parsons 1998, Kwon 2001]
- L-cysteine (upregulates the enzyme in hepatic and brain cells); Homo sapiens [Wilkinson 2002]
- methionine (increases enzyme activity); Rattus norvegicus [Kwon 2001]
- methionine (induces); Rattus norvegicus [Yamaguchi 1987, Parsons 1998, Kwon 2001]
- N-acetyl-L-cysteine; Rattus norvegicus [Yamaguchi 1978]
- N-acetyl-L-cysteine (at 100 mM, slight activation); Rattus norvegicus [Yamaguchi 1987]
- NAD(P)H (required for fully activity); Rattus norvegicus [Lombardini 1969]
- NAD(P)H (stimulation); Rattus norvegicus [Yamaguchi 1987]
- NAD+ (stimulates); Rattus norvegicus [Bagley 1995b]
- NADH (enzyme uses NAD+/NADH as pharmacological chaperone. Presence of 0.1 mM NADH increase activity 1.3fold); Homo sapiens [Steventon 2018]
- NADH (stimulates); Histoplasma capsulatum [Kumar 1983]
- Neocuproine (without protein-A: slight activation at 0.1 mM); Rattus norvegicus [Yamaguchi 1978]
- S-methyl-L-cysteine; Rattus norvegicus [Yamaguchi 1978]
- S-methyl-L-cysteine (at 10 mM, activation); Rattus norvegicus [Yamaguchi 1987]

Inhibitors (-):
- inhibitors of the 26S proteasome (e.g., proteasome inhibitor 1 and lactacystin) block CDO degradation in cysteine-deficient cells but had little or no effect on CDO concentration in hepatocytes cultured with excess cysteine; Rattus norvegicus [Stipanuk 2009]
- iodoacetamide has no effect on the enzyme activity; S-methylcysteine does not inhibit cysteine dioxygenase; Rattus norvegicus [Chai 2006]
- metal ions are inhibitory above 0.2 mM; Cupriavidus necator [Wenning 2015]
- not inhibitory: S-carboxymethyl-L-cysteine; Homo sapiens [Steventon 2018]
- 2,2'-dipyridyl (92% inhibition at 0.1 mM); Rattus norvegicus [Sakakibara 1976]
- 2,2'-dipyridyl (non preincubated protein-B: 76% inhibition at 1 mM, with cysteine preincubated protein-B: no inhibition); Rattus norvegicus [Sakakibara 1973]
- 2,2'-dipyridyl (with protein-A: 100% inhibition at 0.1 mM, without protein-A: 58% inhibition at 0.1 mM); Rattus norvegicus [Yamaguchi 1978]
- 2-amino-ethanethiol (1 x the Km for cysteine = -2.5% inhibition, 10 x the Km for cysteine = 20% inhibition); Bacillus cereus [Dominy 2006]
- 2-amino-ethanethiol (1 x the Km for cysteine = 8.7% inhibition, 10 x the Km for cysteine = 30% inhibition); Rattus norvegicus [Dominy 2006]
- 2-amino-ethanethiol (SCO3035: 1 x the Km for cysteine = 7.5% inhibition, 10 x the Km for cysteine = 27% inhibition; SCO5772: 1 x the Km for cysteine = 0.9% inhibition, 10 x the Km for cysteine = 28% inhibition); Streptomyces coelicolor [Dominy 2006]
- 2-amino-ethanethiol (YubC: 1 x the Km for cysteine = 12% inhibition, 10 x the Km for cysteine = 19% inhibition); Bacillus subtilis [Dominy 2006]
- 2-mercaptoethanol; Cupriavidus necator [Wenning 2015]
- 2-oxoglutarate; Homo sapiens [Arjune 2015]
- 2-sulfanyl-ethanol (1 x the Km for cysteine = 4.8% inhibition, 10 x the Km for cysteine = 11% inhibition); Bacillus cereus [Dominy 2006]
- 2-sulfanyl-ethanol (1 x the Km for cysteine = 5.9% inhibition, 10 x the Km for cysteine = 13% inhibition); Rattus norvegicus [Dominy 2006]
- 2-sulfanyl-ethanol (SCO3035: 1 x the Km for cysteine = 8.6% inhibition, 10 x the Km for cysteine = 15% inhibition; SCO5772: 1 x the Km for cysteine = 2.6% inhibition, 10 x the Km for cysteine = 13% inhibition); Streptomyces coelicolor [Dominy 2006]
- 2-sulfanyl-ethanol (YubC: 1 x the Km for cysteine = -0.7% inhibition, 10 x the Km for cysteine = 6.6% inhibition); Bacillus subtilis [Dominy 2006]
- 3,3'-thiodipropionic acid; Variovorax paradoxus [Bruland 2009]
- 3-Mercaptopropionate (complete inhibition at 0.05 mM); Cupriavidus necator [Wenning 2015]
- 3-Mercaptopropionic acid; Variovorax paradoxus [Bruland 2009]
- 3-sulfanyl-propionic acid (1 x the Km for cysteine = 3.2% inhibition, 10 x the Km for cysteine = 12% inhibition); Bacillus cereus [Dominy 2006]
- 3-sulfanyl-propionic acid (1 x the Km for cysteine = 4.9% inhibition, 10 x the Km for cysteine = 26% inhibition); Rattus norvegicus [Dominy 2006]
- 3-sulfanyl-propionic acid (SCO3035: 1 x the Km for cysteine = 2.9% inhibition, 10 x the Km for cysteine = 11% inhibition; SCO5772: 1 x the Km for cysteine = 5.6% inhibition, 10 x the Km for cysteine = 16% inhibition); Streptomyces coelicolor [Dominy 2006]
- 3-sulfanyl-propionic acid (YubC: 1 x the Km for cysteine = 4.7% inhibition, 10 x the Km for cysteine = 11% inhibition); Bacillus subtilis [Dominy 2006]
- 3-sulfinopropionic acid; Variovorax paradoxus [Bruland 2009]
- 8-hydroxyquinoline (59% inhibition at 0.1 mM); Rattus norvegicus [Sakakibara 1976]
- 8-hydroxyquinoline (with protein-A: 100% inhibition at 0.1 mM, without protein-A: 99% inhibition at 0.1 mM); Rattus norvegicus [Yamaguchi 1978]
- alpha-ketoglutarate (alpha-ketoglutarate inhibits cysteine dioxygenase with 50% inhibition at 6.8 mM); Rattus norvegicus [Chai 2006]
- aspartic acid (aspartic acid decreases enzyme activity to 50% at a concentration of 1.5 mM. Replacing the sulfydryl by the uncharged hydroxyl group of serine does not affect enzyme activity.); Rattus norvegicus [Chai 2006]
- azide (competitive inhibitor, binding structure, overview. Azide does not bind in the enzyme crystal as a superoxide mimic); Rattus norvegicus [Driggers 2016]
- azide (inhibits with a 50% activity reduction at 1.4 mM); Rattus norvegicus [Chai 2006]
- Bathocuproine sulfonate (80% inhibition at 0.01 mM, 83% inhibition at 0.1 mM); Rattus norvegicus [Sakakibara 1976]
- Bathocuproine sulfonate (with protein-A: 5% inhibition at 0.1 mM, without protein-A: 38% inhibition at 0.1 mM); Rattus norvegicus [Yamaguchi 1978]
- bathophenanthroline sulfonate (68% inhibition at 0.01 mM, 100% inhibition at 0.1 mM); Rattus norvegicus [Sakakibara 1976]
- bathophenanthroline sulfonate (with protein-A: 88% inhibition, without protein-A: 100% inhibition); Rattus norvegicus [Yamaguchi 1978]
- Carboxyethyl-L-cysteine (53% inhibition at 1 mM); Rattus norvegicus [Yamaguchi 1987, Yamaguchi 1978]
- carboxymethyl-L-cysteine (37% inhibition at 1 mM); Rattus norvegicus [Yamaguchi 1987, Yamaguchi 1978]
- CdCl2 (cells transfected with wild-type enzyme show an enhanced sensitivity to CdCl2 that is limited to cells cultured in medium with cysteine levels of 0.1 and 0.3mM); Rattus norvegicus [Dominy 2007]
- Cu2+ (90% inhibition at 0.01 mM, 100% inhibition at 0.1 mM); Rattus norvegicus [Sakakibara 1976]
- cyanide (inhibits with a 50% activity reduction at 2.7 mM); Rattus norvegicus [Chai 2006]
- cysteamine; Cupriavidus necator [Wenning 2015]
- cysteamine (39% inhibition at 10 mM); Rattus norvegicus [Yamaguchi 1987, Yamaguchi 1978]
- cystine (42% inhibition at 5 mM); Rattus norvegicus [Sakakibara 1976]
- cytokine tumor necrosis factor-alpha (also TNF-alpha, down-regulation observed in hepatic and brain cells); Homo sapiens [Wilkinson 2002]
- D-Cys (competitive inhibitor, binding structure, overview); Rattus norvegicus [Driggers 2016]
- D-cysteine (20% inhibition at 10 mM); Rattus norvegicus [Sakakibara 1976]
- D-cysteine (47% inhibition at 1 mM); Rattus norvegicus [Yamaguchi 1978]
- D-cysteine (inhibition at 1 mM); Rattus norvegicus [Yamaguchi 1987]
- D-cysteinesulfinate (34.4% inhibition in hepatocytes from rats fed a low casein diet, 71.8% inhibition in hepatocytes from rats fed a moderate casein diet, 64.4% inhibition in hepatocytes from rats fed a high casein diet); Rattus norvegicus [Bagley 1994]
- diethyldithiocarbamate (no significant inhibition); Rattus norvegicus [Sakakibara 1976]
- diethyldithiocarbamate (with protein-A: not inhibitory at 0.1 mM); Rattus norvegicus [Yamaguchi 1978]
- DL-homocysteine; Rattus norvegicus [Yamaguchi 1987]
- DL-homocysteine (47% inhibition at 10 mM); Rattus norvegicus [Sakakibara 1976]
- DL-homocysteine (87% inhibition at 10 mM); Rattus norvegicus [Yamaguchi 1978]
- DL-homocystine (47% inhibition at 5 mM); Rattus norvegicus [Sakakibara 1976]
- DL-propargylglycine (45.5% inhibition in hepatocytes from rats fed a high casein diet); Rattus norvegicus [Bagley 1994]
- DL-propargylglycine (reduces the enzyme activity in methionine-supplemented medium to the basal level, does not reduce the enzyme activity in cysteine-supplemented medium, no effect in hepatocytes cultured in basal medium); Rattus norvegicus [Kwon 2001]
- EDTA (0.05 mM, 80% of initial activity, 0.1 mM, 61% of initial activity; 40% inhibition at 0.1 mM, 65% inhibition at 0.2 mM; complete inhibition at 0.05 mM); Cupriavidus necator [Wenning 2015]
- EDTA (59% inhibition at 0.01 mM, 100% inhibition at 0.1 mM); Rattus norvegicus [Sakakibara 1976]
- EDTA (an EDTA:cysteine dioxygenase molar ratio of about 1000:1 abolish`s cysteine oxidase activity); Homo sapiens [Ye 2007]
- EDTA (enzyme activity is completely abolished at EDTA concentrations above 0.5 mM); Homo sapiens [Arjune 2015]
- EDTA (higher kcat and lower Km value, when the enzyme is expressed in medium containing extra iron and purified in buffers lacking EDTA.); Mus musculus [McCoy 2006]
- EDTA (non preincubated protein-B: 91% inhibition at 1 mM, with cysteine preincubated protein-B: 51% inhibition at 1 mM); Rattus norvegicus [Sakakibara 1973]
- EDTA (totally inhibits at very low concentrations); Histoplasma capsulatum [Kumar 1983]
- EDTA (with protein-A: 97% inhibition at 0.1 mM, with protein-A: 99% inhibition at 0.1 mM); Rattus norvegicus [Yamaguchi 1978]
- EGTA (totally inhibits at very low concentrations); Histoplasma capsulatum [Kumar 1983]
- EGTA (with protein-A: 100% inhibition at 0.1 mM, without protein-A: 95% inhibition at 0.1 mM); Rattus norvegicus [Yamaguchi 1978]
- ethyl xanthate (44% inhibition at 0.004 mM); Cupriavidus necator [Wenning 2015]
- ethylxanthate (0.002 mM, 110% of initial activity, 0.004 mM, 89% of initial activity); Cupriavidus necator [Wenning 2015]
- Fe2+ (50% inhibition at 0.01 mM, 100% inhibition at 0.1 mM); Rattus norvegicus [Sakakibara 1976]
- Fe2+ (inhibits the enzyme activity of both preactivated and non-preactivated protein-B); Rattus norvegicus [Sakakibara 1973]
- Glutarate; Homo sapiens [Arjune 2015]
- homocysteine (50% inhibition at 6.5 mM); Rattus norvegicus [Chai 2005]
- homocysteine (competitive inhibitor, binding structure, overview); Rattus norvegicus [Driggers 2016]
- homocysteine (cysteine dioxygenase activity is reduced by 50% only when the molar ratio of homocysteine:cysteine dioxygenase reach about 30000:1); Homo sapiens [Ye 2007]
- L-cysteine (concentrations of cysteine of 2 mM and above are inhibitory in assays of purified cysteine dioxygenase); Rattus norvegicus [Simmons 2006b]
- Mercaptopropionic acid (mercaptopropionic acid at a concentration of 1.2 mM inhibits cysteine dioxygenase activity by 50%); Rattus norvegicus [Chai 2006]
- N-acetyl-L-cysteine (35% inhibition at 10 mM); Rattus norvegicus [Yamaguchi 1987, Yamaguchi 1978]
- NADP+; Homo sapiens [Steventon 2018]
- NADPH; Homo sapiens [Steventon 2018]
- Neocuproine (with protein-A: 18% inhibition at 0.1 mM, without protein-A: slight activation at 0.1 mM); Rattus norvegicus [Yamaguchi 1978]
- o-phenanthroline (13% inhibition at 0.01 mM, 88% inhibition at 0.1 mM); Rattus norvegicus [Sakakibara 1976]
- o-phenanthroline (non-preincubated protein-B: 91% inhibition at 1 mM, with cysteine preincubated protein-B: 67% inhibition at 1 mM); Rattus norvegicus [Sakakibara 1973]
- o-phenanthroline (totally inhibits at very low concentrations); Histoplasma capsulatum [Kumar 1983]
- o-phenanthroline (without protein-A: 96% inhibition at 0.1 mM, with protein A: 100% inhibition at 0.1 mM); Rattus norvegicus [Yamaguchi 1978]
- S-carboxymethylcysteine (S-carboxymethylcysteine exhibits 50% inhibition at a concentration of 2.3 mM); Rattus norvegicus [Chai 2006]
- S-methyl-L-cysteine (34% inhibition at 1 mM); Rattus norvegicus [Yamaguchi 1987, Yamaguchi 1978]
- sodium ethylxanthate (11% inhibition at 0.004 mM); Cupriavidus necator [Wenning 2015]
- thiosulfate (competitive inhibitor, binding structure, overview); Rattus norvegicus [Driggers 2016]
- transforming growth factor-beta (also TGF-beta, down-regulation observed in hepatic and brain cells); Homo sapiens [Wilkinson 2002]

References:
[Yamaguchi 1987] Yamaguchi, K.; Hosokawa, Y. Cysteine dioxygenase (1987), Methods Enzymol., 143, 395-403.
[Kumar 1983] Kumar, V.; Maresca, B.; Sacco, M.; Goewert, R.; Kobayashi, G.S.; Medoff, G. Purification and characterization of a cysteine dioxygenase from the yeast phase of Histoplasma capsulatum (1983), Biochemistry, 22, 762-768.
[Lombardini 1969] Lombardini, J.B.; Singer, T.P.; Boyer, P.D. Cystein oxygenase. II. Studies on the mechanism of the reaction with 18oxygen (1969), J. Biol. Chem., 244, 1172-1175.
[Sakakibara 1976] Sakakibara, S.; Yamaguchi, K.; Hosokawa, Y.; Kohashi, N.; Ueda, I.; Sakamoto, Y. Purification and some properties of rat liver cysteine oxidase (cysteine dioxygenase) (1976), Biochim. Biophys. Acta, 422, 273-279.
[Sakakibara 1973] Sakakibara, S.; Yamaguchi, K.; Ueda, I. Two components of cysteine oxidase in rat liver (1973), Biochem. Biophys. Res. Commun., 52, 1093-1099.
[Yamaguchi 1978] Yamaguchi, K.; Hosokawa, Y.; Kohashi, N.; Kori, Y.; Sakakibara, S.; Ueda, I. Rat liver cysteine dioxygenase (cysteine oxidase). Further purification, characterization, and analysis of the activation and inactivation (1978), J. Biochem., 83, 479-491.
[Bagley 1994] Bagley, P.J.; Stipanuk, M.H. The activities of rat hepatic cysteine dioxygenase and cysteinesulfinate decarboxylase are regulated in a reciprocal manner in response to dietary casein level (1994), J. Nutr., 124, 2410-2421.
[Bagley 1995b] Bagley, P.J.; Hirschberger, L.L.; Stipanuk, M.H. Evaluation and modification of an assay procedure for cysteine dioxygenase activity: high-performance liquid chromatography method for measurement of cysteine sulfinate and demonstration of physiological relevance of cysteine dioxygenase activity in cysteine catabolism (1995), Anal. Biochem., 227, 40-48.
[Parsons 1998] Parsons, R.B.; Ramsden, D.B.; Waring, R.H.; Barber, P.C.; Williams, A.C. Hepatic localization of rat cysteine dioxygenase (1998), J. Hepatol., 29, 595-602.
[Kwon 2001] Kwon, Y.H.; Stipanuk, M.H. Cysteine regulates expression of cysteine dioxygenase and gamma-glutamylcysteine synthetase in cultured rat hepatocytes (2001), Am. J. Physiol. Endocrinol. Metab., 280, E804-815.
[Wilkinson 2002] Wilkinson, L.J.; Waring, R.H. Cysteine dioxygenase: modulation of expression in human cell lines by cytokines and control of sulphate production (2002), Toxicol. In Vitro, 16, 481-483.
[Stipanuk 2004a] Stipanuk, M.H.; Hirschberger, L.L.; Londono, M.P.; Cresenzi, C.L.; Yu, A.F. The ubiquitin-proteasome system is responsible for cysteine-responsive regulation of cysteine dioxygenase concentration in liver (2004), Am. J. Physiol., 286, E439-448.
[Chai 2005] Chai, S.C.; Jerkins, A.A.; Banik, J.J.; Shalev, I.; Pinkham, J.L.; Uden, P.C.; Maroney, M.J. Heterologous expression, purification, and characterization of recombinant rat cysteine dioxygenase (2005), J. Biol. Chem., 280, 9865-9869.
[Cresenzi 2003] Cresenzi, C.L.; Lee, J.I.; Stipanuk, M.H. Cysteine is the metabolic signal responsible for dietary regulation of hepatic cysteine dioxygenase and glutamate cysteine ligase in intact rats (2003), J. Nutr., 133, 2697-2702.
[Dominy 2006] Dominy, J.E.; Simmons, C.R.; Karplus, P.A.; Gehring, A.M.; Stipanuk, M.H. Identification and characterization of bacterial cysteine dioxygenases: a new route of cysteine degradation for eubacteria (2006), J. Bacteriol., 188, 5561-5569.
[Chai 2006] Chai, S.C.; Bruyere, J.R.; Maroney, M.J. Probes of the catalytic site of cysteine dioxygenase (2006), J. Biol. Chem., 281, 15774-15779.
[Ye 2007] Ye, S.; Wu, X.; Wei, L.; Tang, D.; Sun, P.; Bartlam, M.; Rao, Z. An insight into the mechanism of human cysteine dioxygenase. Key roles of the thioether-bonded tyrosine-cysteine cofactor (2007), J. Biol. Chem., 282, 3391-3402.
[McCoy 2006] McCoy, J.G.; Bailey, L.J.; Bitto, E.; Bingman, C.A.; Aceti, D.J.; Fox, B.G.; Phillips, G.N. Structure and mechanism of mouse cysteine dioxygenase (2006), Proc. Natl. Acad. Sci. USA, 103, 3084-3089.
[Simmons 2006b] Simmons, C.R.; Hirschberger, L.L.; Machi, M.S.; Stipanuk, M.H. Expression, purification, and kinetic characterization of recombinant rat cysteine dioxygenase, a non-heme metalloenzyme necessary for regulation of cellular cysteine levels (2006), Protein Expr. Purif., 47, 74-81.
[Dominy 2007] Dominy, J.E.; Hwang, J.; Stipanuk, M.H. Overexpression of cysteine dioxygenase reduces intracellular cysteine and glutathione pools in HepG2/C3A cells (2007), Am. J. Physiol. Endocrinol. Metab., 293, E62-E69.
[Pierce 2007] Pierce, B.S.; Gardner, J.D.; Bailey, L.J.; Brunold, T.C.; Fox, B.G. Characterization of the nitrosyl adduct of substrate-bound mouse cysteine dioxygenase by electron paramagnetic resonance: electronic structure of the active site and mechanistic implications (2007), Biochemistry, 46, 8569-8578.
[Dominy 2008] Dominy, J.E.; Hwang, J.; Guo, S.; Hirschberger, L.L.; Zhang, S.; Stipanuk, M.H. Synthesis of amino acid cofactor in cysteine dioxygenase is regulated by substrate and represents a novel post-translational regulation of activity (2008), J. Biol. Chem., 283, 12188-12201.
[Ueki 2009] Ueki, I.; Stipanuk, M.H. 3T3-L1 adipocytes and rat adipose tissue have a high capacity for taurine synthesis by the cysteine dioxygenase/cysteinesulfinate decarboxylase and cysteamine dioxygenase pathways (2009), J. Nutr., 139, 207-214.
[Stipanuk 2009] Stipanuk, M.H.; Ueki, I.; Dominy, J.E.; Simmons, C.R.; Hirschberger, L.L. Cysteine dioxygenase: a robust system for regulation of cellular cysteine levels (2009), Amino Acids, 37, 55-63.
[Bruland 2009] Bruland, N.; Wuebbeler, J.H.; Steinbuechel, A. 3-mercaptopropionate dioxygenase, a cysteine dioxygenase homologue, catalyzes the initial step of 3-mercaptopropionate catabolism in the 3,3-thiodipropionic acid-degrading bacterium variovorax paradoxus (2009), J. Biol. Chem., 284, 660-672.
[Siakkou 2010] Siakkou, E.; Wilbanks, S.M.; Jameson, G.N. Simplified cysteine dioxygenase activity assay allows simultaneous quantitation of both substrate and product (2010), Anal. Biochem., 405, 127-131.
[Gardner 2010] Gardner, J.D.; Pierce, B.S.; Fox, B.G.; Brunold, T.C. Spectroscopic and computational characterization of substrate-bound mouse cysteine dioxygenase: nature of the ferrous and ferric cysteine adducts and mechanistic implications (2010), Biochemistry, 49, 6033-6041.
[Crawford 2011] Crawford, J.A.; Li, W.; Pierce, B.S. Single turnover of substrate-bound ferric cysteine dioxygenase with superoxide anion: enzymatic reactivation, product formation, and a transient intermediate (2011), Biochemistry, 50, 10241-10253.
[Tchesnokov 2012] Tchesnokov, E.P.; Wilbanks, S.M.; Jameson, G.N.L. A strongly bound high-spin iron(II) coordinates cysteine and homocysteine in cysteine dioxygenase (2012), Biochemistry, 51, 257-264.
[Blaesi 2013] Blaesi, E.J.; Gardner, J.D.; Fox, B.G.; Brunold, T.C. Spectroscopic and computational characterization of the NO adduct of substrate-bound Fe(II) cysteine dioxygenase: insights into the mechanism of O2 activation (2013), Biochemistry, 52, 6040-6051.
[Siakkou 2011] Siakkou, E.; Rutledge, M.T.; Wilbanks, S.M.; Jameson, G.N.L. Correlating crosslink formation with enzymatic activity in cysteine dioxygenase (2011), Biochim. Biophys. Acta, 1814, 2003-2009.
[Che 2013] Che, X.; Gao, J.; Liu, Y.; Liu, C. Metal vs. chalcogen competition in the catalytic mechanism of cysteine dioxygenase (2013), J. Inorg. Biochem., 122, 1-7.
[Driggers 2013] Driggers, C.M.; Cooley, R.B.; Sankaran, B.; Hirschberger, L.L.; Stipanuk, M.H.; Karplus, P.A. Cysteine dioxygenase structures from pH 4 to 9: consistent Cys-persulfenate formation at intermediate pH and a Cys-bound enzyme at higher pH (2013), J. Mol. Biol., 425, 3121-3136.
[Arjune 2015] Arjune, S.; Schwarz, G.; Belaidi, A.A. Involvement of the Cys-Tyr cofactor on iron binding in the active site of human cysteine dioxygenase (2015), Amino Acids, 47, 55-63 .
[Wenning 2015] Wenning, L.; Stoeveken, N.; Wuebbeler, J.H.; Steinbuechel, A. Substrate and cofactor range differences of two cysteine dioxygenases from Ralstonia eutropha H16 (2015), Appl. Environ. Microbiol., 82, 910-921 .
[Davies 2014] Davies, C.G.; Fellner, M.; Tchesnokov, E.P.; Wilbanks, S.M.; Jameson, G.N. The Cys-Tyr cross-link of cysteine dioxygenase changes the optimal pH of the reaction without a structural change (2014), Biochemistry, 53, 7961-7968 .
[Pietra 2017] Pietra, F. On the dynamical behavior of the cysteine dioxygenase-L-cysteine complex in the presence of free dioxygen and L-cysteine (2017), Chem. Biodivers., 14, e1700290 .
[Tchesnokov 2016] Tchesnokov, E.P.; Faponle, A.S.; Davies, C.G.; Quesne, M.G.; Turner, R.; Fellner, M.; Souness, R.J.; Wilbanks, S.M.; de Visser, S.P.; Jameson, G.N. An iron-oxygen intermediate formed during the catalytic cycle of cysteine dioxygenase (2016), Chem. Commun. (Camb.), 52, 8814-8817 .
[Sallmann 2015] Sallmann, M.; Kumar, S.; Chernev, P.; Nehrkorn, J.; Schnegg, A.; Kumar, D.; Dau, H.; Limberg, C.; de Visser, S.P. Structure and mechanism leading to formation of the cysteine sulfinate product complex of a biomimetic cysteine dioxygenase model (2015), Chemistry, 21, 7470-7479 .
[Faponle 2017] Faponle, A.S.; Seebeck, F.P.; de Visser, S.P. Sulfoxide synthase versus cysteine dioxygenase reactivity in a nonheme iron enzyme (2017), J. Am. Chem. Soc., 139, 9259-9270 .
[Driggers 2016] Driggers, C.M.; Kean, K.M.; Hirschberger, L.L.; Cooley, R.B.; Stipanuk, M.H.; Karplus, P.A. Structure-based insights into the role of the Cys-Tyr crosslink and inhibitor recognition by mammalian cysteine dioxygenase (2016), J. Mol. Biol., 428, 3999-4012 .
[Driggers 2015] Driggers, C.M.; Hartman, S.J.; Karplus, P.A. Structures of Arg- and Gln-type bacterial cysteine dioxygenase homologs (2015), Protein Sci., 24, 154-161 .
[Pierce 2015] Pierce, B.S.; Subedi, B.P.; Sardar, S.; Crowell, J.K. The ''Gln-Type'' thiol dioxygenase from Azotobacter vinelandii is a 3-mercaptopropionic acid dioxygenase (2015), Biochemistry, 54, 7477-7490 .
[Tchesnokov 2015] Tchesnokov, E.P.; Fellner, M.; Siakkou, E.; Kleffmann, T.; Martin, L.W.; Aloi, S.; Lamont, I.L.; Wilbanks, S.M.; Jameson, G.N. The cysteine dioxygenase homologue from Pseudomonas aeruginosa is a 3-mercaptopropionate dioxygenase (2015), J. Biol. Chem., 290, 24424-24437 .
[White 2017] White, M.D.; Klecker, M.; Hopkinson, R.J.; Weits, D.A.; Mueller, C.; Naumann, C.; O'Neill, R.; Wickens, J.; Yang, J.; Brooks-Bartlett, J.C.; Garman, E.F.; Grossmann, T.N.; Dissmeyer, N.; Flashman, E. Plant cysteine oxidases are dioxygenases that directly enable arginyl transferase-catalysed arginylation of N-end rule targets (2017), Nat. Commun., 8, 14690 .
[Attia 2018] Attia, A.; Silaghi-Dumitrescu, R. Nickel-substituted iron-dependent cysteine dioxygenase Implications for the dioxygenation activity of nickel model compounds (2018), Int. J. Quantum Chem., 118, e25564 .
[Steventon 2018] Steventon, G.B.; Khan, S.; Mitchell, S.C. Comparison of the sulfur-oxygenation of cysteine and S-carboxymethyl-l-cysteine in human hepatic cytosol and the role of cysteine dioxygenase (2018), J. Pharm. Pharmacol., 70, 1069-1077 .